Organism: Tropheryma whipplei (strain TW08/27) (Whipple's bacillus)

Member: Bifunctional protein FolD, gene folD (TW653), UniProt Q83HF0, EC 1.5.1.5, 3.5.4.9
  (6R)-5,10-methylene-5,6,7,8-tetrahydrofolate + NADP(+) = (6R)-5,10-methenyltetrahydrofolate + NADPH [RHEA:22812]
  (6R)-5,10-methenyltetrahydrofolate + H2O = (6R)-10-formyltetrahydrofolate + H(+) [RHEA:23700]
  Evidence for the pathway: by sequence model
Member: Serine hydroxymethyltransferase, gene glyA (TW655), UniProt P66806, EC 2.1.2.1
  (6R)-5,10-methylene-5,6,7,8-tetrahydrofolate + glycine + H2O = (6S)-5,6,7,8-tetrahydrofolate + L-serine [RHEA:15481]
  Cofactors: pyridoxal 5'-phosphate
  Location: Cytoplasm
  Function: Catalyzes the reversible interconversion of serine and glycine with tetrahydrofolate (THF) serving as the one-carbon carrier. This reaction serves as the major source of one-carbon groups required for the biosynthesis of purines, thymidylate, methionine, and other important biomolecules. Also exhibits THF-independent aldolase activity toward beta-hydroxyamino acids, producing glycine and aldehydes, via a retro-aldol mechanism.
  Evidence for the pathway: by sequence model

Pathway: tetrahydrofolate interconversion (one-carbon metabolism) in Tropheryma whipplei (strain TW08/27) (Whipple's bacillus).
